# NsrR regulon

Organism: Salmonella typhimurium LT2
Source: RegPrecise 3
Regulator type: Transcription factor
Regulation mode: repressor
Size: 25 genes in 11 operons
Method: comparative genomics reconstruction; positions are relative to the first gene's start codon

Regulated operons:
- hmp. Sites: GATCCATTTACAATGCAAG at -79 (score 4.8); GATGCATTTGATATACATC at -47 (score 5.8). Genes: hmp (STM2556): Flavohemoprotein (Hemoglobin-like protein) (Flavohemoglobin) (Nitric oxide dioxygenase) (EC 1.14.12.17).
- hcp-hcr. Site: CATGTATATTAAATATAAC at -35 (score 5.7). Genes: hcp (STM0937): Hydroxylamine reductase (EC 1.7.-.-); hcr (STM0936): NADH oxidoreductase hcr (EC 1.-.-.-).
- tehB2. Site: GGTGTATATTAAATACATC at -48 (score 5.5). Genes: tehB2 (STM1808): tellurite resistance-like protein TehB2.
- tehA-tehB. Site: AATGCATTTCAAATATACT at -35 (score 5.4). Genes: tehA (STM1609): Tellurite resistance protein TehA; tehB (STM1608): Tellurite resistance protein TehB.
- dnrN. Site: GATGCATTTAAAATACAAC at -47 (score 6.4). Genes: dnrN (STM4399): Nitric oxide-dependent regulator DnrN or NorA.
- nrfA-nrfB-nrfC-nrfD-nrfE-nrfG. Site: GTGGTATTTTACATACACT at -167 (score 4.4). Genes: nrfA (STM4277): Nitrite reductase, cytochrome c(552); nrfB (STM4278.S): Cytochrome c-type protein NrfB precursor; nrfC (STM4279): Nitrite reductase, Fe-S center subunit; nrfD (STM4280): Nitrite reductase, NrfD component; nrfE (STM4281): Nitrite reductase, cytochrome c-type heme lyase subunit nrfE; nrfG (STM4282): Nitrite reductase, cytochrome c-type heme lyase subunit nrfG.
- yeaR-yoaG. Site: ATGGTATTTAAAATACTGT at -89 (score 3.9). Genes: yeaR (STM1271): uncharacterized protein/domain, possibly involved in tellurite resistance; yoaG (STM1272): uncharacterized protein/domain, possibly involved in tellurite resistance.
- ygbA. Site: GGTGTAAAATAAATACACC at -40 (score 4.4). Genes: ygbA (STM2860): hypothetical protein involved in nitrosative stress.
- grxD. Sites: GATGTAAAAAAATAGCAAT at -208 (score 3.7); AAGATATTTTGTATACAAC at -135 (score 3.7). Genes: grxD (STM1433): Probable monothiol glutaredoxin ydhD.
- ydhO-sodB. Site: GTTGTATACAAAATATCTT at -185 (score 4.3). Genes: ydhO (STM1432): putative exported protein; sodB (STM1431): Superoxide dismutase [Fe] (EC 1.15.1.1).
- sufA-sufB-sufC-sufD-sufS-sufE. Site: TAGTCATTTTCTATACATC at -248 (score 3.8). Genes: sufA (STM1369): Iron binding protein SufA for iron-sulfur cluster assembly; sufB (STM1370): Iron-sulfur cluster assembly protein SufB; sufC (STM1371): Iron-sulfur cluster assembly ATPase protein SufC; sufD (STM1372): Iron-sulfur cluster assembly protein SufD; sufS (STM1373): Cysteine desulfurase (EC 2.8.1.7), SufS subfamily; sufE (STM1374): Sulfur acceptor protein SufE for iron-sulfur cluster assembly.

Biological process: Nitrosative stress response
Effector: Nitric oxide
Regulator family: Rrf2
Regulator locus tag: STM4367
Regulog: NsrR - Enterobacteriales
